Organism: Homo sapiens

Regulation collected from pathway and interaction resources:
- Binding partners, no direction known: TCEA2 [HPRD, SPIKE; PMID 16169070, 17145710]

Intercellular roles and location: intracellular

Target: DCAF10
Identifier: Q5QP82
Protein name: DDB1- and CUL4-associated factor 10